Pathway figure: Phenylalanine synthesis, arogenate dehydratases, and stromules
Paper: Subcellular localization of Arabidopsis arogenate dehydratases suggests novel and non-enzymatic roles. Crystal D. Bross, et al. J Exp Bot. 2017 Mar 1;68(7):1425-1440. PMC5444438, F1
Automatic matches of the figure's words to Mus musculus gene names (unchecked): Ppat, Hc, Pat, tp, act

Caption: Phenylalanine synthesis, arogenate dehydratases, and stromules. (A) Phenylalanine can be synthesized in plants using either the prephenate (top) or the arogenate (bottom) pathway (; ). Prephenate is either decarboxylated/dehydrated to phenylpyruvate (PP) by a prephenate dehydratase (PDT) and PP is then transaminated by a phenylpyruvate aminotransferase (PPAT) to phenylalanine. Alternatively the two enzymatic steps are reversed, whereby prephenate is transaminated to arogenate by a prephenate aminotransferase (PAT) and arogenate is then decarboxylated/dehydrated to phenylalanine by an arogenate dehydratase (ADT). (B) A. thaliana ADT constructs were cloned in different lengths. The full-length (F) sequence represents the entire ADT ORF while an N-terminal construct only includes the transit peptide (TP). (C) Schematic diagram of a chloroplast showing the formation of stromules. Stromules are stroma-filled protrusions of the outer and inner membrane from chloroplasts. They can differ in length, forming long thread-like extensions or globular structures.
